Pyridoxal 5'-phosphate biosynthesis in Mycobacterium sp. (strain JLS)

Class: Cofactor biosynthesis

Member: Pyridoxal 5'-phosphate synthase subunit PdxT, gene pdxT (Mjls_2289), UniProt A3PYU8, EC 4.3.3.6, 3.5.1.2
  aldehydo-D-ribose 5-phosphate + D-glyceraldehyde 3-phosphate + L-glutamine = pyridoxal 5'-phosphate + L-glutamate + phosphate + 3 H2O + H(+) [RHEA:31507]
  L-glutamine + H2O = L-glutamate + NH4(+) [RHEA:15889]
  Evidence for the pathway: by sequence model
